# Polycomb repressive complex 1, RING2-PCGF4-CBX4-PHC1 variant
Organism: Homo sapiens
Complex Portal accession: CPX-7545
Also called: Canonical PRC1 complex; cPRC1.4 complex; RING1B-BMI1-CBX4-PHC1 complex

E3 ubiquitin-protein ligase that acts as a transcriptional repressor by mediating the monoubiquitination of Lys-119 of histone H2A, compacting chromatin, stalling RNA polymerase II and transcriptionally silencing genes critical for development. CBX4 contributes to the maintenance of epithelial identity in the developing epidermis by repressing non-epidermal gene expression programs.

Properties: The RNF2 and PCGF components associate through extensive contacts between partially hydrophilic surfaces of their RING fingers, forming a heterodimeric RING ubiquitin ligase. The Ub-like motif in RNF2 binds the CBX protein. Ub-like motifs of PCGF2/4 proteins bind PHC family members. PRC1 aggregates may form in a cooperativity-driven, hierarchical manner, for example through heterodimerization of RING1-RNF2. MBT domain (IPR004092) proteins are often found associated with these complexes.

Gene Ontology: chromatin (GO:0000785); heterochromatin formation (GO:0031507); PRC1 complex (GO:0035102); negative regulation of DNA-templated transcription (GO:0045892); histone ubiquitin ligase activity (H2A-K119 specific) (GO:0140862)

Components:
CBX4 (E3 SUMO-protein ligase CBX4, UniProt O00257)
BMI1 (Polycomb complex protein BMI-1, UniProt P35226)
PHC1 (Polyhomeotic-like protein 1, UniProt P78364)
RNF2 (E3 ubiquitin-protein ligase RING2, UniProt Q99496)

EC: 2.3.2.27
PDB structures: 7ND1, 2H0D
Evidence: biological system reconstruction evidence based on inference from background scientific knowledge used in manual assertion (ECO:0005547)
References: PMID 28087428, PMID 22325352, PMID 34680880, PMID 34009336, PMID 26711500